Intracellular demand in Escherichia coli UMNK88
Subsystem of iUMNK88_1353, a genome-scale metabolic model of Escherichia coli UMNK88. It holds 7 reactions.

Boundary reactions, cytosol, leaves the system: P-Cresol; 5'-deoxyribose; Aminoacetaldehyde; S-Adenosyl-4-methylthio-2-oxobutanoate; (2R,4S)-2-methyl-2,3,3,4-tetrahydroxytetrahydrofuran; Oxamate.
Boundary reactions, periplasm, leaves the system: 2 3 2'3' Tetrakis beta hydroxymyristoyl D glucosaminyl 1 6 beta D glucosamine 1 4' bisphosphate.